Pathway figure: Flavonoid biosynthesis pathway
Paper: Structure, evolution, and roles of MYB transcription factors proteins in secondary metabolite biosynthetic pathways and abiotic stresses responses in plants: a comprehensive review. Ziming Ma, et al. Front Plant Sci. 2025;16(NA). PMC12350382, F7

Caption: Flavonoid biosynthesis pathway. PAL, Phenylalanine ammonia-lyase; C4H, Cinnamate 4-hydroxylase; 4CL, 4-coumarate:CoA ligase; CHS, Chalcone synthase. CHI, Chalcone isomerase; F3H, Flavanone 3-hydroxylase; DFR, Dihydroflavonol 4-reductase; FNS, Flavone synthase; FLS, Flavonol synthase; ANS, Anthocyanidin Synthase; ANR, Anthocyanidin reductase
